Type: synthetic organic

Targets:
1. baculoviral IAP repeat containing 2 [BIRC2] (antagonist; pKi 8.7; human; PMID 21443232)
2. baculoviral IAP repeat containing 3 [BIRC3] (antagonist; pKi 8.3; human; PMID 21443232)
3. X-linked inhibitor of apoptosis [XIAP] (antagonist; pKi 7.2; human; PMID 21443232)

Ligand: xevinapant